INFLAMMATION AND LIPID SIGNALING IN THE ETIOLOGY OF INSULIN RESISTANCE
INFLAMMATION AND LIPID SIGNALING IN THE ETIOLOGY OF INSULIN RESISTANCE. Christopher K. Glass, et al. Cell Metab. ;15(5):635-645. PMC4156155, F1

Saturated fatty acids (SFAs) stimulate inflammatory pathways through Tlr4 dependent and independent mechanisms. SFAs are also precursors for ceramide biosynthesis, and inflammatory pathway stimulation by SFAs, as well as cytokines, induces the enzymes which produce ceramide, providing two mechanisms for increased ceramide content. Omega 3 FAs produce anti-inflammatory effects by stimulating GPR120 and production of resolvins and protectins. Omega 6 FAs can be proinflammatory through their metabolism to leukotrienes and prostaglandins.

Possible Homo sapiens genes, matched automatically to the figure's text: TLR4, SRC, LOX
